MNXR148333: NADP-dependent 7beta-hydroxysteroid dehydrogenase

Reaction: NADP(+) + a 7beta-hydroxysteroid = a 7-oxosteroid + NADPH
Not balanced or not checked.
Compounds:
- NADP(+) (MNXM5; chebi:58349), C21H25N7O17P3, charge -3, SMILES NC(=O)C1=CC=C[N+]([C@@H]2O[C@H](COP(=O)([O-])OP(=O)([O-])OC[C@H]3O[C@@H](N4C=NC5=C4N=CN=C5N)[C@H](OP(=O)([O-])[O-])[C@@H]3O)[C@@H](O)[C@H]2O)=C1
- a 7beta-hydroxysteroid (MNXM735391; chebi:35349), C19H31O*, charge 0, SMILES [*]C1CCC2C3C(CCC12C)C1(C)CCCCC1C[C@@H]3O
- a 7-oxosteroid (MNXM726215; chebi:47789), C19H29O*, charge 0, SMILES [*]C1CCC2C3C(=O)CC4CCCCC4(C)C3CCC12C
- NADPH (MNXM738702; chebi:57783), C21H26N7O17P3, charge -4, SMILES NC(=O)C1=CN([C@@H]2O[C@H](COP(=O)([O-])OP(=O)([O-])OC[C@H]3O[C@@H](N4C=NC5=C4N=CN=C5N)[C@H](OP(=O)([O-])[O-])[C@@H]3O)[C@@H](O)[C@H]2O)C=CC1
EC numbers: 1.1.1.201 (7beta-hydroxysteroid dehydrogenase (NADP(+)))

The same reaction in each source database:
- MetaCyc 1.1.1.201-RXN: a 7-beta-hydroxysteroid + NADP+ = a 7-oxosteroid + NADPH + H+
- Rhea 20233: a 7beta-hydroxysteroid + NADP(+) = a 7-oxosteroid + NADPH + H(+)
- ModelSEED rxn16864 (NADP-dependent 7beta-hydroxysteroid dehydrogenase; 1.1.1.201-RXN.c; 7beta-hydroxysteroid dehydrogenase (NADP); 7beta-hydroxysteroid dehydrogenase (NADP+); 7beta-hydroxysteroid:NADP+ 7-oxidoreductase): NADP + 7-Beta-Hydroxysteroids = NADPH + H+ + 7-Oxosteroids
